Relations of Homo sapiens YWHAQ in INOH, through Pathway Commons
The pairs below are inferred automatically from reactions and complexes. Any citations are for those, not for the pair itself. Where INOH names a whole class, such as kinases, every member is listed, tested or not.

YWHAQ changes the state of LEF1 [PMID 15066285, 15473860]; TCF7 [PMID 15066285, 15473860]; TCF7L1 [PMID 15066285, 15473860]; TCF7L2 [PMID 15066285, 15473860].
YWHAQ controls transport of LEF1 [PMID 15066285, 15473860]; TCF7 [PMID 15066285, 15473860]; TCF7L1 [PMID 15066285, 15473860]; TCF7L2 [PMID 15066285, 15473860].